Operon: ribC to rpsO operon
Species: Bacillus subtilis 168
Database: SubtiWiki

Genes in order:
1. ribC (BSU_16670): riboflavin kinase / FAD synthase
2. rpsO (BSU_16680): ribosomal protein S15 (uS15)
